BioModels BIOMD0000000558: Cloutier2012 - Feedback motif for Parkinson's disease

Organism: Homo sapiens
Publication: PMID 22757587
Annotated as: GO:0000302, GO:0070841, DOID:14330

Cloutier2012 - Feedback motif for Parkinson's disease
This model is described in the article:
Feedback motif for the pathogenesis of Parkinson's disease.
Cloutier M, Middleton R, Wellstead P.
IET Syst Biol 2012 Jun; 6(3): 86-93
Abstract:
Previous article on the integrative modelling of Parkinson's disease (PD) described a mathematical model with properties suggesting that PD pathogenesis is associated with a feedback-induced biochemical bistability. In this article, the authors show that the dynamics of the mathematical model can be extracted and distilled into an equivalent two-state feedback motif whose stability properties are controlled by multi-factorial combinations of risk factors and genetic mutations associated with PD. Based on this finding, the authors propose a principle for PD pathogenesis in the form of the switch-like transition of a bistable feedback process from 'healthy' homeostatic levels of reactive oxygen species and the protein ?-synuclein, to an alternative 'disease' state in which concentrations of both molecules are stable at the damagingly high-levels associated with PD. The bistability is analysed using the rate curves and steady-state response characteristics of the feedback motif. In particular, the authors show how a bifurcation in the feedback motif marks the pathogenic moment at which the 'healthy' state is lost and the 'disease' state is initiated. Further analysis shows how known risks (such as: age, toxins and genetic predisposition) modify the stability characteristics of the feedback motif in a way that is compatible with known features of PD, and which explain properties such as: multi-factorial causality, variability in susceptibility and severity, multi-timescale progression and the special cases of familial Parkinson's and Parkinsonian symptoms induced purely by toxic stress.
Stress of 2.6 obtained by optimization (parameter S1) was imposed between days 10 and 150 in order to reproduce the Figure.

Compartments: Neuron (size 1) BTO:0000938

Species
- ROS: initial 1; CHEBI:26523. Reactive oxygen species
- alpha-syn: symbol alpha_syn; initial 1; UniProt P37840 SNCA. Misfolded alpha-synuclein

Reactions
1. ROS 1: (nothing) => ROS
   modifiers: alpha-syn
   rate = Neuron * V1(k1, S1, dalphasyn, alpha_syn, kalphasyn)
2. ROS 2: ROS => (nothing)
   modifier: ROS
   rate = Neuron * V2_4(k2, ROS, S2_4)
3. aSyn 1: (nothing) => alpha-syn
   modifiers: ROS (raises the rate)
   rate = Neuron * V3(k3, ROS, S2_4)
4. aSyn 2: alpha-syn => (nothing)
   modifier: alpha-syn
   rate = Neuron * V2_4(k4, alpha_syn, S2_4)

Rules and equations
- S1 = {2.6 if time > 10 and time < 150; otherwise 0}

Functions
- V2_4(k, S, Sx) = k * S * Sx
- V3(k, S, Sx) = k * S * Sx
- V1(k1, Sx, d, S, k2) = k1 * (1 + Sx + d * (S / k2)^4 / (1 + (S / k2)^4))

Parameters
k1 = 17280; k2 = 17280; k3 = 0.168; k4 = 0.168; dalphasyn = 15; kalphasyn = 8.5; S2_4 (S2-4) = 1